Pathway figure: Transforming growth factor (TGF)B signaling pathway
Paper: Tissue remodeling in eosinophilic esophagitis. Edaire Cheng, et al. Am J Physiol Gastrointest Liver Physiol. 2012 Dec 1;303(11):G1175-G1187. PMC3532456, F2
Possible Homo sapiens genes, matched automatically to the figure's text: PLG, LAP, RHOA, TGFBR2

Caption: Transforming growth factor (TGF)-β signaling pathway. TGF-β is a pleiotropic cytokine that mediates fibrosis by inducing fibrogenic target genes. TGF-β is generally secreted as part of a large latent complex bound to latency-associated protein (LAP) and latent-TGF-β-binding protein (LTBP). Latent TGF-β is activated when it dissociates from LAP and LTBP. The active TGF-β binds its receptor to initiate Smad-dependent and independent signaling. Smad-dependent signaling regulates fibrogenic target genes such as α-smooth muscle actin (SMA), collagen, connective tissue growth factor (CTGF), tissue inhibitor of metalloprotease (TIMP-1), and periostin. TGF-β can also induce a number of Smad-independent pathways such as Ras, TGF-β-activated kinase (TAK), RhoA, and phosphatidylinositol-3-kinase (PI3K), thereby adding to its pleiotropic effects. *Protein has been linked to EoE.
